Candidate Homo sapiens genes, from OCR of the figure and alias matching: SIRT1, TLR4, TXNIP, GSDMD

Caption: Promotion of inflammasome pathways associated with pyroptosis of cells in the kidney (glomerular endothelial cells, tubular epithelial cells, podocytes, tubular epithelial cells) under high-sugar or diabetes conditions, leading to diabetic kidney disease (DKD). In renal cells stimulated by high glucose (HG): (1) ROS/TXNIP/NLRP3 inflammasome signaling pathway, (2) TLR4/NF-κB inflammasome signaling pathway, (3) AMPK/SIRT1/NF-κB inflammasome signaling pathway, or (4) lncRNA)-related signaling pathways, they all activate pro-caspase-1 to become mature caspase-1. Caspase-1 cleaves GSDMD and activates the inactive pro IL-1β and pro-IL-18 to become mature IL-1β and IL-18, and the released GSDMD-NT forms a pore in the cell membrane, ultimately leading to DKD. ROS, Reactive oxygen species; TXNIP, Thioredoxin-interacting protein; AMPK, Adenosine 5’-monophosphate (AMP)-activated protein kinase; SIRT1, Silent information regulation 2 homolog1; NF-κB, Nuclear factor kappa-B.
Paper: Relevance of the Pyroptosis-Related Inflammasome Pathway in the Pathogenesis of Diabetic Kidney Disease. Pan Liu, et al. Front Immunol. 2021;12:603416. PMC7937695, F2
Pathway figure: Relevance of the Pyroptosis-Related Inflammasome Pathway in the Pathogenesis of Diabetic Kidney Disease
